Ortholog: myelin basic protein
KEGG ortholog K17269
Symbol: MBP

Pathways
- IgSF CAM signaling (map04517)

Functional classification
- KEGG Orthology (KO) > Brite Hierarchies > Protein families: genetic information processing > Messenger RNA biogenesis
- KEGG Orthology (KO) > Brite Hierarchies > Protein families: signaling and cellular processes > Exosome
- Messenger RNA biogenesis > Eukaryotic type > mRNA surveillance and transport factors > Factors involved in mRNA localization > Factors that have mRNA localization signals
- Exosome > Exosomal proteins > Exosomal proteins of oligodendrocytes

Genes in model organisms
- Homo sapiens (human): MBP
- Mus musculus (house mouse): Mbp
- Rattus norvegicus (rat): Mbp
- Danio rerio (zebrafish): mbpa, mbpb

Cross-references
- GO: 0019911

References
- Ridsdale RA et al. Three-dimensional structure of myelin basic protein. II. Molecular modeling and considerations of predicted structures in multiple sclerosis. J Biol Chem 272:4269-75 (1997) PMID:9020143
- Campagnoni AT and Skoff RP. The pathobiology of myelin mutants reveal novel biological functions of the MBP and PLP genes. Brain Pathol 11:74-91 (2001) doi:10.1111/j.1750-3639.2001.tb00383.x
